# N4x-N4y:*-C1y:C8x+C8x-C8x+C8x
KEGG reaction class RC01067 (atom-type changes at the reaction centre, the different atoms and the matched atoms)

Substrate-product pairs:
* Imidazole-4-acetate / 1-(5-Phosphoribosyl)imidazole-4-acetate

Reactions:
* ATP + Imidazole-4-acetate + 5-Phospho-alpha-D-ribose 1-diphosphate + H2O <=> ADP + Orthophosphate + 1-(5-Phosphoribosyl)imidazole-4-acetate + Diphosphate (R04068)

Pathways:
* Histidine metabolism (rn00340)
